C-8 sterol isomerase (ERG2, YMR202W, UniProt P32352); also called Delta-8--delta-7 sterol isomerase

Organism: Saccharomyces cerevisiae S288C
EC: 5.-.-.-
Location: Endoplasmic reticulum membrane; Single-pass membrane protein (Potential)
General function: Involved in C-8 sterol isomerase activity
Specific function: Catalyzes the reaction which results in unsaturation at C-7 in the B ring of sterols

Reactions:
24-methylidene-5alpha-cholest-8-en-3beta-ol => episterol
zymosterol <=> 5a-cholesta-7,24-dien-3B-ol

Pathways:
Cholesterol biosynthesis and metabolism CE(10:0) (PW002545); Cholesterol biosynthesis and metabolism CE(12:0) (PW002548); Cholesterol biosynthesis and metabolism CE(14:0) (PW002544); Cholesterol biosynthesis and metabolism CE(16:0) (PW002550); Cholesterol biosynthesis and metabolism CE(18:0) (PW002551); Steroid biosynthesis (ec00100)

Metabolites:
episterol; 24-methylidene-5alpha-cholest-8-en-3beta-ol; zymosterol

Gene Ontology:
Component: organelle; membrane-bounded organelle; intracellular membrane-bounded organelle; endoplasmic reticulum
Function: catalytic activity; isomerase activity; intramolecular oxidoreductase activity; intramolecular oxidoreductase activity, transposing C=C bonds; C-8 sterol isomerase activity
Process: ergosterol biosynthetic process; metabolic process; small molecule metabolic process; alcohol metabolic process; sterol metabolic process; ergosterol metabolic process

References:
PMID 1743517, PMID 9169872, PMID 17322287, PMID 14562106, PMID 15716577